Organism: Citrobacter koseri (strain ATCC BAA-895 / CDC 4225-83 / SGSC4696)

Sub-pathway: (S)-dihydroorotate from bicarbonate
Step 2 of 3: Aspartate carbamoyltransferase catalytic subunit, gene pyrB (CKO_03562), UniProt A8AMC8, EC 2.1.3.2
  carbamoyl phosphate + L-aspartate = N-carbamoyl-L-aspartate + phosphate + H(+) [RHEA:20013]
  Evidence for the pathway: by sequence model
Step 3 of 3: Dihydroorotase, gene pyrC (CKO_02001), UniProt A8AI14, EC 3.5.2.3
  (S)-dihydroorotate + H2O = N-carbamoyl-L-aspartate + H(+) [RHEA:24296]
  Cofactors: Zn(2+)
  Evidence for the pathway: by sequence model

Sub-pathway: orotate from (S)-dihydroorotate (quinone route)
Step 1 of 1: Dihydroorotate dehydrogenase (quinone), gene pyrD (CKO_02123), UniProt A8AID4, EC 1.3.5.2
  (S)-dihydroorotate + a quinone = orotate + a quinol [RHEA:30187]
  Cofactors: FMN
  Location: Cell membrane; Peripheral membrane protein
  Function: Catalyzes the conversion of dihydroorotate to orotate with quinone as electron acceptor.
  Evidence for the pathway: by sequence model

Pathway: UMP biosynthesis via de novo pathway (pyrimidine metabolism) in Citrobacter koseri (strain ATCC BAA-895 / CDC 4225-83 / SGSC4696).
